RNA5-8SN3 (Homo sapiens): relations recorded in Comparative Toxicogenomics Database

RNA5-8SN3 is affected by doxorubicin [PMID 29803840].